Pathway figure: Targeting cyclooxygenases-1 and -2 in neuroinflammation: therapeutic implications
Paper: Targeting cyclooxygenases-1 and -2 in neuroinflammation: therapeutic implications. Saba Aïd, et al. Biochimie. ;93(1):46-51. PMC3008299, F1

Caption: AA is released from membrane phospholipids by a phospholipase A2 (PLA2) enzyme and metabolized by COX-1 or COX-2 into PGH2 which is further converted to prostaglandins and thromboxanes by specific terminal synthases. AA can also be metabolized to leukotrienes through lipooxygenases, and to epoxyeicosatrienoic acid (EET) and dihydroxyacids through cytochrome p450 epoxidase. The cyclopentenones PGJ2 and 15d-PGJ2 are non-enzymatic degradation products of PGD2.
